Organism: Escherichia coli K-12 MG1655
EC: 3.6.4.13
Location: Cytoplasm
General function: Replication, recombination and repair
Specific function: Acts in 50S ribosomal subunit biogenesis at low temperatures, acting after srmB. Has a helix-destabilizing activity; however it is unclear whether it requires ATP:according to PubMed:8552679, it does not require ATP, while according to PubMed:15196029 and PubMed:15554978, it requires ATP. Requires a helicase substrate with a single-stranded overhang. Plays a key role in optimal cell growth at low temperature and is required for normal cell division. When overexpressed suppresses cold-sensitive mutants of the rpsB gene (ribosomal protein S2) and of the smbA2 cold-sensitive mutant (pyrH, uridylate kinase). Can replace rhlB, another ATP-dependent RNA helicase, in the RNA degradosome in vitro. Stimulates translation, probably at the level of initiation, of some mRNAs

## Reactions
ADP + Phosphate + 4 Hydrogen ion + Heme + Nickel(2+) + Iron chelate + Taurine + Molybdate + Magnesium + Fe3+ + Potassium + Polyamine + vitamin B12 + Sulfate + glycerol-3-phosphate + Phosphonate + D-Maltose <=> Adenosine triphosphate + 3 Hydrogen ion + Water (R00086; PMID 21988831)

## Metabolites
Adenosine triphosphate; ADP; Inorganic phosphate; Water

## Gene Ontology
Function: adenyl nucleotide binding; adenyl ribonucleotide binding; ATP binding; ATP-dependent helicase activity; ATPase activity; ATPase activity, coupled; binding; catalytic activity; helicase activity; hydrolase activity; hydrolase activity, acting on acid anhydrides; hydrolase activity, acting on acid anhydrides, in phosphorus-containing anhydrides; nucleic acid binding; nucleoside binding; nucleoside-triphosphatase activity; purine nucleoside binding; pyrophosphatase activity

## References
PMID 15196029, PMID 9278503, PMID 15148362, PMID 16738553, PMID 8552679, PMID 10216955, PMID 8056751, PMID 15554978, PMID 2045359, PMID 17259309, PMID 8190075

Protein: Cold-shock DEAD box protein A (deaD, b3162, UniProt P0A9P6); also called ATP-dependent RNA helicase deaD, Translation factor W2